SMAR1-HDAC1-SIN3A-SIN3B repressor complex
Homo sapiens, CORUM

The authors demonstrate that SMAR1 represses cyclin D1gene expression by acting as a transcriptional repressor.

Synonyms: BANP-HDAC1-SIN3A-SIN3B repressor complex
Functions: nucleus; regulation of DNA-templated transcription
Disease: Amplification and dysregulation of cyclin D1 is predominantly observed in breast carcinomas. In the majority of the breast cancer cell lines used, elevated levels of cyclin D1 were correlated with drastically reduced levels of SMAR1.
Cell line: 293 cell lysate
Purification: anti tag coimmunoprecipitation
Reference: PMID 16166625

Subunits (4):
- BANP (BTG3 associated nuclear protein): Protein BANP
- HDAC1 (histone deacetylase 1): Histone deacetylase 1
- SIN3A (SIN3 transcription regulator family member A): Paired amphipathic helix protein Sin3a
- SIN3B (SIN3 transcription regulator family member B): Paired amphipathic helix protein Sin3b
